MNXR203774: reaction in the MetaNetX namespace

Reaction: diphosphate + 4'-(2'-deoxyuridylyl)kanamycin A = dUTP + kanamycin A
Mass and charge balanced.

The same reaction in each source database:
- Rhea 83723: dUTP + kanamycin A = 4'-(2'-deoxyuridylyl)kanamycin A + diphosphate
